# captopril
Type: chemical
Organism: Homo sapiens
Identifier: CHEBI:3380

Targets:
- captopril (chemical) down-regulates the activity of ACE by chemical inhibition. PMID 9187274
- captopril (chemical) down-regulates the activity of ACE2 by chemical inhibition. PMID 9187274